Organism: Haemophilus influenzae (strain PittEE)

Sub-pathway: L-isoleucine from 2-oxobutanoate
Step 2 of 4: Ketol-acid reductoisomerase (NADP(+)), gene ilvC (CGSHiEE_08680), UniProt A5UE34, EC 1.1.1.86
  (2R)-2,3-dihydroxy-3-methylbutanoate + NADP(+) = (2S)-2-acetolactate + NADPH + H(+) [RHEA:22068]
  (2R,3R)-2,3-dihydroxy-3-methylpentanoate + NADP(+) = (S)-2-ethyl-2-hydroxy-3-oxobutanoate + NADPH + H(+) [RHEA:13493]
  Cofactors: Mg(2+)
  Evidence for the pathway: by sequence model
Step 3 of 4: Dihydroxy-acid dehydratase, gene ilvD (CGSHiEE_08425), UniProt A5UDY7, EC 4.2.1.9
  (2R)-2,3-dihydroxy-3-methylbutanoate => 3-methyl-2-oxobutanoate + H2O [RHEA:24809]
  (2R,3R)-2,3-dihydroxy-3-methylpentanoate => (S)-3-methyl-2-oxopentanoate + H2O [RHEA:27694]
  Cofactors: [2Fe-2S] cluster, Mg(2+)
  Function: Functions in the biosynthesis of branched-chain amino acids. Catalyzes the dehydration of (2R,3R)-2,3-dihydroxy-3-methylpentanoate (2,3-dihydroxy-3-methylvalerate) into 2-oxo-3-methylpentanoate (2-oxo-3-methylvalerate) and of (2R)-2,3-dihydroxy-3-methylbutanoate (2,3-dihydroxyisovalerate) into 2-oxo-3-methylbutanoate (2-oxoisovalerate), the penultimate precursor to L-isoleucine and L-valine, respectively.
  Evidence for the pathway: by sequence model

Pathway: L-isoleucine biosynthesis (amino-acid biosynthesis) in Haemophilus influenzae (strain PittEE).
